SynGO synapse annotation of Kptn
Organism: Rattus norvegicus
Type: Gene Ontology causal activity model
Rationale: Fig.2: " - "At later stages of development, when neurons established synapses (DIV14), wild-type Flag-kaptin again colocalized with F-actin-rich sites. Along dendrites, these sites appeared mainly to represent F-actin-rich postsynapses, given that almost all kaptin-enriched puncta were contacted by presynaptic structures containing bassoon (a marker for presynaptic active zones) (Figure 2C)." - "The vast majority of anti-kaptin-immunolabeled puncta were not only enriched with F-actin but were additionally immunopositive for Shank2, a postsynaptic scaffold protein interacting with F-actin binding proteins;12,13 Figure 2D). " Note: I do not think that this data is able to demonstrate localization to the actin cytoskeleton as claimed by the authors. Co-localization observed with confocal microscopy does not mean physical association. However, Kaptin is known to bind F-actin (see Additional literature) which allows for inference to the term 'postsynaptic actin cytoskeleton (GO:0098871)'.. Experimental description: - "Primary rat hippocampal cultures were prepared and cultured as previously described"

Annotated activities:
1. activity of Kptn [cell-based assay, confocal microscopy, immunodetection assay, over expression analysis: PMID 24239382]
   occurs in: postsynaptic actin cytoskeleton (part of glutamatergic synapse (part of hippocampal formation)) [PMID 24239382]

Gene products: Kptn